Reaction: Aldoxime + CO2 <=> 2-Oxoacid oxime
KEGG reaction R04009

Equation:
Aldoxime + CO2 <=> 2-Oxoacid oxime

Compounds:
* CO2 (C00011, CO2)
* Aliphatic aldoxime (C02658, CH2NOR)
* 2-Oxoacid oxime (C05718, C2H2NO3R)

Substrate-product pairs:
* Aliphatic aldoxime / 2-Oxoacid oxime (RC01048)

Enzymes:
* (EC 1.14.13.-)
